Cellular respiration enabled by washc3 Drer
Organism: Danio rerio
Type: Gene Ontology causal activity model

Activities:
1. activity of washc3 [mutant phenotype: PMID 41768586]
   is causally upstream of or within heart contraction [mutant phenotype: PMID 41768586]

2. activity of washc3 [mutant phenotype: PMID 41768586]
   is causally upstream of or within thigmotaxis [mutant phenotype: PMID 41768586]

3. activity of washc3 [mutant phenotype: PMID 41768586]
   is causally upstream of or within skeletal muscle fiber development [mutant phenotype: PMID 41768586]

4. activity of washc3 [mutant phenotype: PMID 41768586]
   is causally upstream of or within axon development [mutant phenotype: PMID 41768586]

5. activity of washc3 [mutant phenotype: PMID 41768586]
   is causally upstream of or within cellular respiration [mutant phenotype: PMID 41768586]

6. activity of washc3 [mutant phenotype: PMID 41768586]
   is causally upstream of or within regulation of glycolytic process [mutant phenotype: PMID 41768586]

Gene products: washc3